JAs biosynthetic pathway and JAs signal transduction network
Enhanced Biosynthesis of Chlorogenic Acid and Its Derivatives in Methyl-Jasmonate-Treated Gardenia jasminoides Cells: A Study on Metabolic and Transcriptional Responses of Cells. Zebo Liu, et al. Front Bioeng Biotechnol. 2020;8:604957. PMC7813945, FIGURE 4

The JAs biosynthetic pathway and JAs signal transduction network. (A) JAs biosynthetic pathway; (B) transduction network of JAs signaling; (C) expression heatmap of DEGs in each sample. Numbers in parentheses following each gene name indicate the number of corresponding DEGs. The expression values of DEGs were normalized by Log2 of (value under treatment +1)/(value at 0hr + 1) for each time point. (LOX, lipoxygenase; AOS, hydroperoxide dehydratase; AOC, allene oxide cyclase; OPR, 12-oxophytodienoic acid reductase; ACX, acyl-CoA oxidase; MPE2, enoyl-CoA hydratase/3-hydroxyacyl-CoA dehydrogenase; ACAA1, acetyl-CoA acyltransferase 1.)

Candidate Homo sapiens genes, from OCR of the figure and alias matching: LOX, AOC1, ACAA1
